Organism: Escherichia coli K-12 MG1655
Source: RegulonDB 14.5
Regulator type: transcription factor
Targets: 10 genes (0 activated, 10 repressed, 0 both)
Site symmetry: inverted-repeat
Sequences: binding site in capitals, flanks in lower case

Regulated transcription units and genes:
- ybhL (promoter ybhLp, sigma70): ybhL, Bax1-I family protein YbhL
    repressor, site gcagtatcctTAAGATATTCCTTATatcttcagga at 2.0 from the transcription start; weak evidence (automated inference based on similarity to consensus sequences; gene expression analysis). PMID 26078445
- yfiR-dgcN-yfiB (promoter yfiRp, sigma70): yfiR, DUF4154 domain-containing protein YfiR; dgcN, diguanylate cyclase DgcN; yfiB, lipoprotein YfiB
    repressor, site aaattaaacaTAAGATTTTACTCATtgtgttttat at -65.0 from the transcription start; weak evidence (automated inference based on similarity to consensus sequences; gene expression analysis). PMID 26078445
- ymiA-yciX (promoter ymiAp, sigma70): ymiA, uncharacterized protein YmiA; yciX, uncharacterized protein YciX
    repressor, site aaagtttcttTAGGATTTGTCTCATcgtatgatta at -6.0 from the transcription start; weak evidence (automated inference based on similarity to consensus sequences; gene expression analysis). PMID 26078445
- gfcA (promoter gfcAp, sigma70): gfcA, threonine-rich inner membrane protein GfcA
    repressor, site tgtattttgcTAAGATTTATCTTATgctcacaagt at -16.0 from the transcription start; strong evidence (automated inference based on similarity to consensus sequences; site mutation; gene expression analysis). PMID 26078445
    repressor, site atagctttcgTAACAATTTCCTTATctttaatttg at -49.0 from the transcription start; weak evidence (automated inference based on similarity to consensus sequences; gene expression analysis). PMID 26078445
- flhDC (promoter flhDp, sigma70): flhD, DNA-binding transcriptional dual regulator FlhD; flhC, DNA-binding transcriptional dual regulator FlhC
    repressor, site ttgcgtcgatTTAGGAAAAATCTTAgataagtgta at 11.0 from the transcription start; strong evidence (automated inference based on similarity to consensus sequences; site mutation; gene expression analysis). PMID 26078445
- ompC (promoter ompCp1, sigma70): ompC, outer membrane porin C
    repressor, site ctatagcgatAAATGAAACATCTTAaaagttttag at -64.0 from the transcription start; weak evidence (automated inference based on similarity to consensus sequences; gene expression analysis). PMID 26078445

Regulon: YjjQ regulon
YjjQ is a transcriptional repressor of genes required for flagellar synthesis, capsule formation, and other genes related to virulence. Repression is mediated by binding to a palindromic DNA motif. Episomal expression of yjjQ inhibits motility and biofilm formation YjjQ harbors a FixJ/NarL-type C-terminal helix-turn-helix DNA-binding domain . YjjQ may play a role in detoxification of methylglyoxal (MG) and dihydroxyacetone (DHA) . YjjQ belongs to the LuxR family of transcriptional regulators. The orthologous protein in avian pathogenic E. coli and in Salmonella enterica serovar Typhimurium may play a role in virulence. A yjjQ insertion mutant increases the sensitivity of a gloA mutant to MG and DHA.
Encoded by: yjjQ
Also called: YjjQ
Active forms: YjjQ
